Triosephosphate isomerase (UniProt F5A6E9, HMDBP13039); also called TIM, Methylglyoxal synthase, Triose-phosphate isomerase

Organism: Procambarus clarkii
EC: 5.3.1.1, 4.2.3.3
Specific function: Triosephosphate isomerase is an extremely efficient metabolic enzyme that catalyzes the interconversion between dihydroxyacetone phosphate (DHAP) and D-glyceraldehyde-3-phosphate (G3P) in glycolysis and gluconeogenesis.It is also responsible for the non-negligible production of methylglyoxal a reactive cytotoxic side-product that modifies and can alter proteins, DNA and lipids.
Domains: TIM (PF00121)

Reactions:
Glyceraldehyde 3-phosphate = Dihydroxyacetone phosphate (experimental data; R01015)

Pathways:
gluconeogenesis; glycolysis

Gene Ontology:
Biological process: glyceraldehyde-3-phosphate biosynthetic process; gluconeogenesis; methylglyoxal biosynthetic process; glycolysis
Cellular component: cytoplasm
Molecular function: protein homodimerization activity; triose-phosphate isomerase activity; IgE binding; methylglyoxal synthase activity

References:
PMID 28072528